LTA4 (cpd00675) in ModelSEED biochemistry

formula C20H29O3, charge -1, mass 317.0; SMILES CCCCC/C=C\C/C=C\C=C\C=C\[C@@H]1O[C@H]1CCCC(=O)[O-]; InChIKey UFPQIRYSPUYQHK-WAQVJNLQSA-M

Synonyms: (5S,6S,7E,9E,11Z,14Z)-5,6-Epoxyicosa-7,9,11,14-tetraenoate; (5S,6S,7E,9E,11Z,14Z)-5,6-epoxyicosa-7,9,11,14-tetraenoate; (7E,9E,11Z,14Z)-(5S,6S)-5,6-Epoxyeicosa-7,9,11,14-tetraenoate; (7E,9E,11Z,14Z)-(5S,6S)-5,6-Epoxyeicosa-7,9,11,14-tetraenoic acid; (7E,9E,11Z,14Z)-(5S,6S)-5,6-Epoxyicosa-7,9,11,14-tetraenoate; (7E,9E,11Z,14Z)-(5S,6S)-5,6-epoxyicosa-7,9,11,14-tetraenoate; LTA4 anion; LTA4(1-)

KEGG C00909; MetaCyc CPD-8892; ChEBI 57463; BiGG leuktrA4

Formed in:
- 5(S)-HPETE => H2O + LTA4 (rxn02193, EC 1.13.11.34)
- O2 + Arachidonate => H2O + LTA4 (rxn12169, EC 1.13.11.34)
- (6E,8Z,11Z,14Z)-(5s)-5-hydroperoxycosa-6,8,11,14-tetraenoate => H2O + LTA4 (rxn25054)
Consumed in:
- H2O + LTA4 <=> Leukotriene B4 (rxn02192, EC 3.3.2.6)
- GSH + LTA4 <=> Leukotriene C4 (rxn02194, EC 4.4.1.20)
- O2 + LTA4 + Donor-H2 <=> LXA4 + Acceptor (rxn44411)
- O2 + LTA4 + Donor-H2 <=> LXB4 + Acceptor (rxn46686)
- 2 H2O + O2 + 2 LTA4 => 2 LXA4 (rxn52651)
- 2 H2O + O2 + 2 LTA4 => 2 LXB4 (rxn52652)
- H2O + LTA4 <=> 6-trans-leukotriene B4 (rxn59647)
- O2 + LTA4 + Donor-H2 <=> Acceptor + (5S,7E,9E,11Z,13E,15S)-15-hydroperoxy-5-hydroxyicosa-7,9,11,13-tetraenoate (rxn60605)
- H2O + LTA4 <=> (5S,6R)-dihydroxy-(7E,9E,11Z,14Z)-eicosatetraenoate (rxn60671)